4-fluorobenzoyl-TN-14003
Homo sapiens, Comparative Toxicogenomics Database, MeSH C477728

Interactions in context:
- 4-fluorobenzoyl-TN-14003 inhibits the reaction [Estradiol results in increased expression of CCND1 mRNA] (PMID 19584281)
- 4-fluorobenzoyl-TN-14003 inhibits the reaction [CXCL12 protein results in increased activity of ESR1 protein] (PMID 19584281)
- 4-fluorobenzoyl-TN-14003 inhibits the reaction [CXCL12 protein results in increased activity of ESR2 protein] (PMID 19584281)
- 4-fluorobenzoyl-TN-14003 inhibits the reaction [CXCL12 protein results in increased phosphorylation of ESR2 protein] (PMID 19584281)
- 4-fluorobenzoyl-TN-14003 inhibits the reaction [Estradiol results in increased expression of CXCL12 mRNA] (PMID 19584281)
- 4-fluorobenzoyl-TN-14003 inhibits the reaction [Estradiol results in increased expression of EB1 mRNA] (PMID 19584281)
- 4-fluorobenzoyl-TN-14003 inhibits the reaction [Estradiol results in increased expression of MYC mRNA] (PMID 19584281)
- 4-fluorobenzoyl-TN-14003 inhibits the reaction [Estradiol results in increased expression of PGR mRNA] (PMID 19584281)
- 4-fluorobenzoyl-TN-14003 inhibits the reaction [Estradiol results in increased expression of TFF1 mRNA] (PMID 19584281)
